Organism: Mus musculus

Receptors in cell-cell communication lists:
1. Hcar1 (Hydroxycarboxylic acid receptor 1): listed by MEBOCOST; metabolite receptor; PMID 25881750, 34093243, 30728759, 25425080, 33659884, 26677077
2. Slc16a1 (Monocarboxylate transporter 1): listed by MEBOCOST; metabolite transporter; PMID 32144120, 22428047

Ligand: D-Lactic acid